(9Z)-tetradecenol (cpd35783) in ModelSEED biochemistry

formula C14H28O, charge 0, mass 212.375; SMILES CCCC/C=C\CCCCCCCCO; InChIKey GSAAJQNJNPBBSX-WAYWQWQTSA-N

Synonyms: (Z)-tetradec-9-enol

MetaCyc CPD-17809

Formed in:
- 2 NADPH + 2 H+ + (9Z)-tetradecenoyl-CoA <=> 2 NADP + CoA + (9Z)-tetradecenol (rxn47197)
Consumed in:
- Acetyl-CoA + (9Z)-tetradecenol <=> CoA + (9Z)-tetradecen-1-yl acetate (rxn41258)